EC 2.7.1.32: choline kinase (BRENDA) (part 4 of 7)
Reaction: ATP + choline = ADP + phosphocholine
Subunits in Homo sapiens: oligomer (mainly dimers and tetramers, x * 50000) [Rodriguez-Gonzalez 2003]; dimer (2 * 52000, glioblastoma enzyme, alpha subtype, homo- or heterodimers formed from alpha and beta subtype) [Aoyama 2004]; homotetramer [Janardhan 2006]; dimer (x-ray crystallography) [Malito 2006]; homodimer (2 * 45000, Western Blot analysis) [Gallego-Ortega 2009]; homodimer (2 * 50000, Western Blot analysis) [Gallego-Ortega 2009]; homodimer (2 * 52000, Western Blot analysis) [Gallego-Ortega 2009]; homodimer (2 * 94000, SDS-PAGE) [Zech 2016a]; x * 45000, SDS-PAGE [Chang 2016]; homodimer [Zech 2016b]; homodimer (ChoKalpha1 forms a functional dimer, crystal structure analysis) [Kall 2019]
Molecular weight in Homo sapiens: 52070 Da (calculation from amino acid sequence) [Hosaka 1992]; 50000 Da (mainly dimers and tetramers, x * 50000) [Rodriguez-Gonzalez 2003]; 52000 Da (2 * 52000, glioblastoma enzyme, alpha subtype, homo- or heterodimers formed from alpha and beta subtype) [Aoyama 2004]; 48000 Da (SDS-PAGE) [Glunde 2005]; 52000 Da (CHKA) [Janardhan 2006]; 52000 Da (estimated from amino acid sequence) [Malito 2006]; 45000 Da (2 * 45000, Western Blot analysis) [Gallego-Ortega 2009]; 50000 Da (2 * 50000, Western Blot analysis) [Gallego-Ortega 2009]; 52000 Da (2 * 52000, Western Blot analysis) [Gallego-Ortega 2009]; 94000 Da (2 * 94000, SDS-PAGE) [Zech 2016a]; 45000 Da (x * 45000, SDS-PAGE) [Chang 2016]; 94000 Da [Zech 2016b]
pH optimum in Homo sapiens: 7.4 (assay at) [Al-Saeedi 2007]; 8-9.5 [Janardhan 2006]; 8 (assay at) [Ramirez de Molina 2008, Ramirez de Molina 2007]; 7.5 (assay at) [Kall 2018, Kall 2019]; 7 (assay at) [Zech 2016b]
Temperature optimum in Homo sapiens: 37 °C (assay at) [Al-Saeedi 2007, Ramirez de Molina 2008, Kall 2018, Kall 2019]; 25 °C (assay at) [Zech 2016b]
Crystal structure in Homo sapiens: sitting drop vapour diffusion using 25 mM Tris/HCl (pH 7.5), 25 mM KCl, 0.5 mM dithiothreitol, 0.0005 ml of 0.1 M MgCl2 in 12-20% PEG 3350 with 0.2 M NaF [Malito 2006]; in complex with inhibitor V-11-023907, hanging drop vapor diffusion method, using 0.1 M Bis-Tris (pH 6.5), 25% (w/v) polyethylene glycol 3350, and 0.1 M MgCl2 [Hudson 2013]; isoform ChoKalpha1 in complex with hemicholinium-3 and ADP, sitting drop vapor diffusion method, using 0.1 M HEPES (pH 7.5), 25% (w/v) polyethylene glycol 3350, and 0.2 M lithium sulfate [Hong 2010]; isoform ChoKbeta in complex with hemicholinium-3 and ADP, sitting drop vapor diffusion method, using 0.1 M sodium cacodylate (pH 6.5), 30% polyethylene glycol 4000, and 0.2 M ammonium sulfate [Hong 2010]; in complex with inhibitors, hanging drop vapor diffusion method, using 10-30% (w/v) polyethylene glycol 5000 monomethyl ether and 0.2 M magnesium phormate [Rubio-Ruiz 2014]; using 0.1 M sodium formate, 8-12% (w/v) PEG 3350 at 18°C [Zech 2016a]; sitting drop vapor diffusion method, using 20% (w/v) polyethylene glycol 3350 and 0.25 M potassium isothiocyanate [Schiaffino-Ortega 2016]; purified recombinant isozyme ChoKalpha truncated mutant DELTA79 in apoform and in complex with inhibitor TCD-717, sitting drop vapor diffusion method, mixing of 0.002 ml of 10 mg/ml protein solution with 0.002 ml of reservoir solution containing 0.1 M MES, pH 6.5, and 20% PEG 3350, 2-3 days, 20°C, crystals are soaked with TCD-717 by mixing a 50 mM solution of 100% DMSO-resuspended compound in a 1:4 ratio with the reservoir buffer, X-ray diffraction structure determination and analysis at 2.35 A resolution [Kall 2018]; purified recombinant tagged enzyme in apoform and in complex with inhibitor 1-[4-[(4-methyl-1,4-diazepan-1-yl)methyl]phenyl]methanamine, mixing of 30 mg/ml protein solution with 0.1 M sodium formate, 8-12% PEG 3350 at 18°C, complex structures are obtained by soaking the inhibitors into the ChoKalpha1 crystals at a final concentration of 2-5 mM for 45-60 min before freezing in liquid nitrogen, X-ray diffraction structrue determination and analysis, modelling [Zech 2016b]; purified choline kinase catalytic domain of the protein, residues 80-457, and of SH3-ChoKalpha1(60-69) fusion protein, from 0.2 M zinc acetate, 0.1 M imidazole pH 8.0, and 20% w/v PEG 3000, drops of 0.002 ml protein at 10 mg/ml are set at a 1:1 ratio with reservoir solution, 2-3 weeks, X-ray diffraction structure determination and analysis at 1.5 A resolution, structure modeling using the structure of c-Src-SH3 with the NS5A peptide, PDB ID 4QT7, as a model [Kall 2019]
Cloning in Homo sapiens: enzyme cloned by complementation of the yeast choline kinase mutation cki [Hosaka 1992]; overview [Ishidate 1997]; expressed in Escherichia coli strain BL21(DE3) [Malito 2006]; Small interfering RNA-chk (siRNA) is designed and transfected for 48 h using oligofectamine and Opti-MEM based on the observed decrease of Chk message using reverse transcription-PCR analysis within this time. Immunoblot assay results with Chk antibody shows significant reduction of Chk protein expression levels in MCF-12A, MCF-7, and MDA-MB-231 cells after transient siRNA-chk transfection. [Mori 2007]; The genomic sequence of the putative human chk-alpha promoter is obtained by performing a BLAST search in National Center for Biotechnology Information using the known promoter sequence of the rat chk-a gene as query sequence. A 2.3-kb region at the 5'-end of the human chk-a gene on chromosome 11, immediately upstream of the translation start site, is found to contain several putative HRE sites with the core sequence RCGTG. Due to its high GC content, this 2.3-kb region is cloned as four smaller overlapping fragments, and formamide (5%) is added in all PCRs. The four overlapping sequences are PCR amplified from human genomic DNA. The PCR products of paired sense and antisense primer sequences used for the cloning of these fragments (Chk) are subcloned into the pCR 2.1 TA vector. The full 2.3-kb promoter region is obtained by appropriate endonuclease digestions and ligation of these four overlapping fragments. Each of the four fragments alone, as well as several subligations of two or three consecutive fragments, and the full-length 2.3-kb chk-a promoter are cloned into the pGL4-basic Luc reporter vector. [Glunde 2008]; Transfection of human HeK293T is carried out by the calcium phosphate method. The amount of plasmidic DNA is kept constant at 0.2 mg with the corresponding empty vector. Tumors induced by ChoK alpha over-expression in Hek293T are removed from the mice to generate the ChoK tumoral cell line ADJ. Different slices of the tissue are placed into culture 100mm dishes and treated with trypsin and G418 to avoid murine cells contamination. The resultant cell line (ADJ) displays constitutive ChoK alpha activation and a fully transformed phenotype [Ramirez de Molina 2008]; expressed in Escherichia coli [Gallego-Ortega 2009]; expressed in Escherichia coli BL21(DE3) cells [Hudson 2013, Hong 2010]; gene CHKA, recombinant expression of His-SUMO-tagged wild-type and mutant enzymes in Escherichia coli strain Rosetta (DE3)pLysS [Kall 2018, Kall 2019]
Cloning in Homo sapiens: recombinant expression of tagged choline kinase alpha1 residues 75-457 [Zech 2016b]
Purification in Homo sapiens: overview [Ishidate 1997]; gluthatione-Sepharose column chromatography, Resource Q column chromatography and Superdex-200 gel filtration [Malito 2006]; glutathione affinity column chromatography, Ni-NTA column chromatography, and Superdex 200 gel filtration [Hudson 2013]; HisTrap column chromatography and Superdex 200 gel filtration [Hong 2010]; recombinant His-SUMO-tagged wild-type and mutant enzymes from Escherichia coli strain Rosetta (DE3)pLysS by nickel affinity chromatography, and dialysis, if necessary the tag is cleaved, followd by another nickel affinity chromatography step, and dialysis, the last step for all is gel filtration [Kall 2018]; recombinant tagged choline kinase alpha1 residues 75-457 by affinity and ion exchange chromatography, and gel filtration [Zech 2016b]; recombinant His-SUMO-tagged wild-type and mutant enzymes from Escherichia coli strain Rosetta (DE3)pLysS by nickel affinity chromatography, and dialysis, if necessary the tag is cleaved, followed by another nickel affinity chromatography step, and dialysis, the last step for all is gel filtration [Kall 2019]
Application in Homo sapiens: medicine (new enzyme inhibitors with in vivo antitumor activity, mechanism) [Hernandez-Alcoceba 1999]; medicine (potential target for anti-tumor drugs, potential use of the enzyme level as tumor marker) [Rodriguez-Gonzalez 2003]; medicine (target in anti-cancer therapy) [Janardhan 2006]; drug development (choline kinase is elevated in cancer cells and presents a novel target for increasing cell kill. Data support exploring transient Chk silencing as a broad-spectrum chemotherapeutic agent for cancer cells.) [Mori 2007]; drug development (choline kinase is gaining importance as a potential target for anticancer therapy) [Glunde 2008]; diagnostics (prognostic factor in human cancer) [Ramirez de Molina 2008]; drug development (target for therapy since its specific inhibitors display efficient antitumoral activity in vivo) [Ramirez de Molina 2008]; diagnostics (choline kinase alpha expression is a new prognostic factor that could be used to help identify patients with earlystage non-small-cell lung cancer who might be at high risk of recurrence, and to identify patients with favourable prognosis who could receive less aggressive treatment options or avoid adjuvant systemic treatment.) [Ramirez de Molina 2007]; medicine (the enzyme is implicated in tumorigenesis and an attractive target for anticancer chemotherapy) [Hong 2010]; medicine (enzyme downregulation is a cancer-specific treatment) [Mori 2013]; drug development (choline kinase is a promising target for development of inhibitors and inhibition of tumor growth) [Kall 2018]
Names used in Homo sapiens: alpha and beta subtype [Aoyama 2004]; ChoK [Al-Saeedi 2007, Glunde 2005, Janardhan 2006, Campos 2006, Conejo-Garcia 2005, Rodriguez-Gonzalez 2005, Ramirez de Molina 2008, Rubio-Ruiz 2012]; choline kinase [Al-Saeedi 2007, Mori 2007, Glunde 2008, Ramirez de Molina 2008, Ramirez de Molina 2007, Srivani 2009, Ross 2008, Chua 2009, Nimmagadda 2009, Yalcin 2009]; CK-alpha [Milanese 2006, Li 2014]; Chka [Janardhan 2006, Miyake 2012, Trousil 2013]; choline kinase alpa [Janardhan 2006]; choline kinase isoform alpha2 [Malito 2006]; CKalpha2 [Malito 2006]; CHK [Mori 2007, Glunde 2008]; chk-alpha [Glunde 2008, Mori 2013]; ChoK alpha [Ramirez de Molina 2008]; ChoKalpha [Ramirez de Molina 2007, Hudson 2013, Zech 2016a, Zech 2016b, Rubio-Ruiz 2017, Kall 2019]; choline kinase alpha [Ramirez de Molina 2007, Bansal 2012, Miyake 2012, Li 2014, Zech 2016a, Trousil 2013, Kall 2018, Zech 2016b, Rubio-Ruiz 2017, Kall 2019]; choline kinase alpha1 [Gallego-Ortega 2009, Rubio-Ruiz 2014, Schiaffino-Ortega 2016]; choline kinase alpha2 [Gallego-Ortega 2009]; choline kinase beta1 [Gallego-Ortega 2009]; CKalpha1 (isoform) [Gruber 2012]; CKalpha2 (isoform) [Gruber 2012]; CKbeta1 (isoform) [Gruber 2012]; CHOKalpha1 (isoform) [Hong 2010, Schiaffino-Ortega 2013]; ChoKalpha2 (isoform) [Hong 2010]; ChoKbeta1 (isoform) [Hong 2010]; ChKalpha [Bansal 2012]; CHKA2 (isoform) [Miyake 2012]; ATP/choline phosphotransferase [Schiaffino-Ortega 2013]; CKalpha1 [Rubio-Ruiz 2014]; choline kinase-alpha [Mori 2013]; choline kinase beta [Chang 2016]; CKbeta [Chang 2016]; CHOKalpha1 [Schiaffino-Ortega 2016, Kall 2019]

Protein in Rattus norvegicus: studied in [Ishidate 1985, Upreti 1976, Brophy 1977, Weinhold 1974, Spanner 1977, Uchida 1992a, Uchida 1990, Ishidate 1984, Fukuyama 1976, Porter 1990, Porter 1992, Uchida 1992b, Ishidate 1992, Ishidate 1997, Liu 1998, Aoyama 2004, Janardhan 2006]; two isoforms [Cao 1995]
Reaction and mechanism in Rattus norvegicus: ATP + choline = ADP + phosphocholine (choline kinase and ethanolamine kinase may not have a common active site in a single enzyme protein) [Ishidate 1985]; ATP + choline = ADP + phosphocholine (choline kinase and ethanolamine kinase are 2 distinct enzymes) [Upreti 1976, Brophy 1977, Spanner 1977]; ATP + choline = ADP + phosphocholine (ethanolamine kinase II and choline kinase do not use a common active site) [Weinhold 1974]; ATP + choline = ADP + phosphocholine (choline kinase and ethanolamine kinase activities reside on the same protein and occur at the same active site) [Porter 1990]; ATP + choline = ADP + phosphocholine (forward reaction follows a sequentially ordered mechanism) [Ishidate 1992]
Natural substrates and products in Rattus norvegicus: ATP + choline -> ADP + O-phosphocholine (enzyme of the CDP-choline pathway of lecithin biosynthesis) [Porter 1990]; ATP + choline -> ADP + O-phosphocholine (initial enzyme of the CDP-choline pathway and the CDP-ethanolamine pathway) [Ishidate 1997]; ATP + choline -> ADP + O-phosphocholine (choline pathway or CDP-ethanolamine pathway is so-called Kennedy pathway) [Ishidate 1997]; ATP + choline -> ADP + O-phosphocholine (initial step of the CDP-choline pathway, that yields phosphatidylcholine as final product, involved in mitogenic signaling transduction and cell stress regulation) [Aoyama 2004]
Substrates and products in Rattus norvegicus: ATP + choline -> ADP + O-phosphocholine [Ishidate 1985, Upreti 1976, Brophy 1977, Weinhold 1974, Spanner 1977, Uchida 1992a, Uchida 1990, Ishidate 1984, Fukuyama 1976, Porter 1990, Porter 1992, Uchida 1992b, Ishidate 1992, Aoyama 2004, Janardhan 2006]; ethanolamine + ATP -> ADP + ethanolamine phosphate [Uchida 1992a, Uchida 1990, Porter 1990, Uchida 1992b]; N,N-dimethylethanolamine + ATP -> ADP + N,N-dimethylethanolamine phosphate [Uchida 1992a, Uchida 1990, Uchida 1992b]; N-monomethylethanolamine + ATP -> ADP + N-monomethylethanolamine phosphate [Uchida 1992a, Uchida 1990, Uchida 1992b]; beta-methylcholine + ATP -> ADP + beta-methylcholine phosphate [Uchida 1990, Uchida 1992b]; N,N-diethylethanolamine + ATP -> ADP + N,N-diethylethanolamine phosphate [Uchida 1990, Fukuyama 1976, Uchida 1992b]; N,N-diisopropylethanolamine + ATP -> ADP + N,N-diisopropylethanolamine phosphate [Uchida 1990, Uchida 1992b]; N,N-dimethylaminopropanol + ATP -> ADP + N,N-dimethylaminopropyl phosphate [Uchida 1990, Uchida 1992b]; N-methylethanolamine + ATP -> ADP + N-methylethanolamine phosphate [Uchida 1990, Uchida 1992b]; CTP + choline -> CDP + choline phosphate (12% of the activity with ATP) [Uchida 1992b]; GTP + choline -> GDP + choline phosphate (poor substrate) [Uchida 1992b]; UTP + choline -> UDP + choline phosphate (poor substrate) [Uchida 1992b]; GTP + choline -> GDP + choline phosphate (at 50% of the activity with ATP) [Ishidate 1992]; specificity overview [Ishidate 1992, Ishidate 1997]; UTP + choline -> UDP + choline phosphate (at 20% of the activity with ATP) [Ishidate 1992]; ATP + ethanolamine -> ADP + ethanolamine phosphate [Liu 1998]; ATP + choline -> ADP + O-phosphocholine (both isoforms) [Cao 1995]; ATP + ethanolamine -> ADP + ethanolamine phosphate (not: basic isoform) [Cao 1995]; N,N-dimethylethanolamine + ATP -> ADP + N,N-dimethylethanolamine phosphate (not: basic isoform) [Cao 1995]; N-methylethanolamine + ATP -> ADP + N-methylethanolamine phosphate (not: basic isoform) [Cao 1995]
Cofactors in Rattus norvegicus: ATP [Janardhan 2006]
Metals and ions in Rattus norvegicus: Mg2+ (ATP concentration 1.25-2.5 mM: reaction requires free Mg2+ rather than MgATP2-, ATP concentration exceeding that of Mg2+: strong inhibition) [Ishidate 1985]; Mg2+ (Km MgATP2-: 10 mM, in presence of equimolar amounts of ATP and Mg2+, Km MgATP2-: 1.5 mM, in 2.5 fold higher concentration of Mg2+ than ATP) [Ishidate 1985]; Mg2+ (Mg2+:ATP ratio for optimal activity is 30:10 mM) [Spanner 1977]; Carpronium chloride (stimulates) [Uchida 1990, Uchida 1992b]; Chlorocholine chloride (stimulates) [Uchida 1990, Uchida 1992b]; K+ (stimulates) [Uchida 1990, Uchida 1992b]; Li+ (stimulates) [Uchida 1990, Uchida 1992b]; Mg2+ (MgATP2- is the true substrate) [Uchida 1990]; Mg2+ (stimulates most efficiently of divalent cations) [Uchida 1990, Uchida 1992b]; Mg2+ (maximal activity at equimolar concentration of ATP and Mg2+) [Uchida 1990, Uchida 1992b]; Mn2+ (one-sixth as effective as Mg2+) [Uchida 1990, Uchida 1992b]; Co2+, Cd2+: almost completely ineffective, Ca2+, Ni2+, Zn2+: totally ineffective [Uchida 1990, Uchida 1992b]; Na+ (stimulates) [Uchida 1990, Uchida 1992b]; NH4+ (stimulates) [Uchida 1990, Uchida 1992b]; Mg2+ (required) [Fukuyama 1976, Porter 1992, Uchida 1992b, Ishidate 1992, Aoyama 2004, Janardhan 2006]; Mn2+ [Fukuyama 1976]; Ca2+ (required) [Janardhan 2006]
Activators (+) in Rattus norvegicus: Acetylcholine (stimulates) [Uchida 1990, Uchida 1992b]; putrescine (slight stimulation) [Uchida 1990, Uchida 1992b]; spermidine (stimulates) [Uchida 1990, Uchida 1992b]; spermine (stimulates) [Uchida 1990, Uchida 1992b, Ishidate 1992]; spermine (required for maximal activity) [Fukuyama 1976]; spermine (in presence of sufficient amounts of Mg2+) [Uchida 1992b]
Inhibitors (-) in Rattus norvegicus: ethanolamine (weak competitive inhibitor) [Ishidate 1985, Brophy 1977]; betaine [Brophy 1977, Ishidate 1992]; choline phosphate [Brophy 1977]; citrate [Brophy 1977]; hemicholinium [Brophy 1977, Ishidate 1992]; not: CTP, ethanolamine phosphate [Brophy 1977]; stearoyl-CoA (weak) [Brophy 1977]; ethanolamine [Porter 1990, Porter 1992]; choline [Porter 1992]; 5,5'-dithiobis(2-nitrobenzoic acid) [Ishidate 1992]; Acetylcholine [Ishidate 1992]; ethanolamine (weak) [Ishidate 1992]; methionine [Ishidate 1992]; N-ethylmaleimide [Ishidate 1992]; phosphorylcholine [Ishidate 1992]; serine [Ishidate 1992]
Ki in Rattus norvegicus: 0.014 mM for choline (pH 8.5, 37°C) [Porter 1992]; 2 mM for ethanolamine (pH 8.5, 37°C) [Porter 1992]
KM in Rattus norvegicus: Km of MgATP2-: 10 mM, in presence of equimolar amounts of ATP and Mg2+, 1.5 mM, in 2.5-fold higher concentration of Mg2+ than ATP [Ishidate 1985]; 0.033 mM for choline [Brophy 1977]; 0.03 mM for choline [Weinhold 1974]; 3.7 mM for N-Monomethylethanolamine (cosubstrate ATP) [Weinhold 1974]; 2.6 mM for choline [Spanner 1977]; 0.043 mM for choline (pH 9.0) [Uchida 1992a]; 0.085 mM for N,N-dimethylethanolamine (pH 9.0) [Uchida 1992a]; 3.7 mM for N-Monomethylethanolamine [Uchida 1992a]; 8.1 mM for ethanolamine (pH 9.0) [Uchida 1992a]; 0.022 mM for N,N-dimethylethanolamine (30°C, pH 8.0) [Uchida 1990]; 0.025 mM for N,N-diethylethanolamine (30°C, pH 8.0) [Uchida 1990]; 0.118 mM for N-Monomethylethanolamine (30°C, pH 8.0) [Uchida 1990]; 0.208 mM for N,N-Dimethylaminopropanol (30°C, pH 8.0) [Uchida 1990]; 0.4 mM for N,N-Diisopropylethanolamine (30°C, pH 8.0) [Uchida 1990]; 0.444 mM for beta-Methylcholine (30°C, pH 8.0) [Uchida 1990]; 0.787 mM for ethanolamine (30°C, pH 8.0) [Uchida 1990]; 1 mM for ATP (30°C, pH 8.0) [Uchida 1990]; 1.2 mM for ethanolamine (30°C, pH 8.0) [Uchida 1990]; 0.025 mM for N,N-diethylethanolamine (pH 9.6, 37°C) [Fukuyama 1976]; 0.013 mM for choline (pH 8.5, 37°C) [Porter 1992]; 1.2 mM for ethanolamine (pH 8.5, 37°C) [Porter 1992]; 0.022 mM for N,N-dimethylethanolamine (30°C) [Uchida 1992b]; 0.118 mM for N-Monomethylethanolamine (30°C) [Uchida 1992b]; 0.208 mM for N,N-Dimethylaminopropanol (30°C) [Uchida 1992b]; 0.4 mM for N,N-Diisopropylethanolamine (30°C) [Uchida 1992b]; 0.444 mM for beta-Methylcholine (30°C) [Uchida 1992b]; 0.787 mM for ethanolamine (30°C) [Uchida 1992b]; 1.2 mM for ethanolamine (30°C) [Uchida 1992b]; 0.013 mM for choline (liver enzyme) [Aoyama 2004]; 0.014 mM for choline (brain enzyme) [Aoyama 2004]; 0.04 mM for ATP (liver enzyme) [Aoyama 2004]; 0.1 mM for choline (kidney enzyme) [Aoyama 2004]; 1 mM for ATP (brain enzyme) [Aoyama 2004]; 1.5 mM for ATP (kidney enzyme) [Aoyama 2004]
Specific activity in Rattus norvegicus: 1.5 µmol/min/mg [Ishidate 1985]; 0.169 µmol/min/mg [Weinhold 1974]; 0.0045 µmol/min/mg (pH 9.0) [Uchida 1992a]; 40.4 µmol/min/mg (30°C, pH 8.0) [Uchida 1990]; 0.119 µmol/min/mg [Ishidate 1984]; 143 µmol/min/mg (pH 8.5, 37°C) [Porter 1990, Porter 1992]; 40.4 µmol/min/mg (30°C) [Uchida 1992b]
Localisation in Rattus norvegicus: cytosol [Ishidate 1985, Brophy 1977, Porter 1992, Ishidate 1992, Janardhan 2006]; microsome [Upreti 1976]; cytoplasm [Spanner 1977]
Source tissue in Rattus norvegicus: brain [Upreti 1976, Uchida 1990, Uchida 1992b, Aoyama 2004, Janardhan 2006]; heart [Upreti 1976]; muscle (of the intestine) [Upreti 1976]; skeletal muscle [Upreti 1976]; brain (nerve endings from forebrains) [Spanner 1977]; lens [Liu 1998]; kidney (subtype beta) [Aoyama 2004]; liver (subtype alpha) [Aoyama 2004]; kidney [Janardhan 2006]; liver [Janardhan 2006]; lung [Janardhan 2006]; testis [Janardhan 2006]
Subunits in Rattus norvegicus: dimer (2 * 44000, brain enzyme, SDS-PAGE) [Uchida 1990, Uchida 1992b]; dimer (2 * 42000, kidney enzyme, SDS-PAGE) [Ishidate 1984, Ishidate 1992]; tetramer (4 * 47000, SDS-PAGE) [Porter 1990, Porter 1992]; x * 14400, basic isoform [Cao 1995]; dimer (enzymes from kidney and brain, 2 * 45000, kidney enzyme, beta subtype) [Aoyama 2004]; tetramer (enzyme from liver, 4 * 50000-52000, different molecular weights for splicing variants of the alpha subtype) [Aoyama 2004]; homotetramer (4 * 12750) [Janardhan 2006]
Molecular weight in Rattus norvegicus: 44000 Da (2 * 44000, brain enzyme, SDS-PAGE) [Uchida 1990, Uchida 1992b]; 87600 Da (sucrose density gradient centrifugation, gel filtration) [Uchida 1990, Uchida 1992b]; 42000 Da (2 * 42000, kidney enzyme, SDS-PAGE) [Ishidate 1984, Ishidate 1992]; 75000-80000 Da (gel filtration) [Ishidate 1984]; 47000 Da (4 * 47000, SDS-PAGE) [Porter 1990, Porter 1992]; 160000 Da (gel filtration) [Porter 1990, Porter 1992]; 75000-80000 Da [Ishidate 1992]; 14400 Da (x * 14400, basic isoform) [Cao 1995]; 45000 Da (enzymes from kidney and brain, 2 * 45000, kidney enzyme, beta subtype) [Aoyama 2004]; 12750 Da (4 * 12750) [Janardhan 2006]; 51000 Da [Janardhan 2006]
pH optimum in Rattus norvegicus: 8.5-9 [Ishidate 1985]; 8 [Weinhold 1974]; 10.5 [Uchida 1990, Uchida 1992b]; 9.2-9.6 [Fukuyama 1976]; 8-9.5 [Ishidate 1992]
pH range in Rattus norvegicus: 10.5 (increase of activity up to) [Uchida 1990, Uchida 1992b]; 8.5-10.5 (about 80% of maximum activity at pH 8.5 and pH 10.5) [Fukuyama 1976]
Temperature optimum in Rattus norvegicus: 30 °C (assay at) [Uchida 1990, Uchida 1992b]; 25 °C (assay at) [Fukuyama 1976]
pI in Rattus norvegicus: 4.7-4.8 (isoelectric focusing, isoform CKII) [Porter 1992]; 4.8 (isoelectric focusing, isoform CKI) [Porter 1992]; 4.7-4.8 (isoelectric focusing, acidic isoform) [Cao 1995]; 10 (isoelectric focusing, basic isoform) [Cao 1995]
Stability in Rattus norvegicus: very stable, even at a low protein concentration, 0.001 mg/ml [Uchida 1990, Uchida 1992b]
Storage in Rattus norvegicus: 4°C, stable for at least 1 month [Uchida 1992b]; -20°C, stable without any stabilizing additives [Ishidate 1992]
Cloning in Rattus norvegicus: enzyme expressed in Escherichia coli [Uchida 1992a]; overview [Ishidate 1997]
Purification in Rattus norvegicus: copurification of choline kinase and ethanolamine kinase [Ishidate 1985]; partial [Uchida 1992a]; multiple forms [Ishidate 1984]; isoforms: CK I, CK II [Porter 1990]; overview [Ishidate 1997]; two isoforms with greatly different pI [Cao 1995]
Application in Rattus norvegicus: medicine (in intact lenses, choline and ethanolamine are phosphorylated independently, during galactosemic cataractogenesis choline and ethanolamine become competing substrates of a single enzyme) [Liu 1998]
Names used in Rattus norvegicus: alpha and beta subtype [Aoyama 2004]; Chka [Janardhan 2006]; ChoK [Janardhan 2006]; choline kinase alpha [Janardhan 2006]

References:
[Ishidate 1985] Ishidate, K.; Furusawa, K.; Nakazawa, Y. Complete co-purification of choline kinase and ethanolamine kinase from rat kidney and immunological evidence for both kinase activities residing on the same enzyme protein(s) in rat tissues (1985), Biochim. Biophys. Acta, 836, 119-124.
[Upreti 1976] Upreti, R.K.; Sanwal, G.G.; Krishnan, P.S. Likely individuality of the enzymes catalyzing the phosphorylation of choline and ethanolamine (1976), Arch. Biochem. Biophys., 174, 658-665.
[Brophy 1977] Brophy, P.J.; Choy, P.C.; Toone, J.R.; Vance, D.E. Choline kinase and ethanolamine kinase are separate, soluble enzymes in rat liver (1977), Eur. J. Biochem., 78, 491-495.
[Weinhold 1974] Weinhold, P.A.; Rethy, V.B. The separation, purification, and characterization of ethanolamine kinase and choline kinase from rat liver (1974), Biochemistry, 13, 5135-5141.
[Spanner 1977] Spanner, S.; Ansell, G.B. Choline kinase and ethanolamine kinase activity in the cytoplasm of nerve endings from rat forebrain (1977), Biochem. Soc. Trans., 5, 164-165.
[Uchida 1992a] Uchida, T.; Yamashita, S. Molecular cloning, characterization, and expression in Escherichia coli of a cDNA encoding mammalian choline kinase (1992), J. Biol. Chem., 267, 10156-10162.
[Hosaka 1992] Hosaka, K.; Tanaka, S.; Nikawa, J.; Yamashita, S. Cloning of a human choline kinase cDNA by complementation of the yeast cki mutation (1992), FEBS Lett., 304, 229-232.
[Uchida 1990] Uchida, T.; Yamashita, S. Purification and properties of choline kinase from rat brain (1990), Biochim. Biophys. Acta, 1043, 281-288.
[Ishidate 1984] Ishidate, K.; Nakagomi, K.; Nakazawa, Y. Complete purification of choline kinase from rat kidney and preparation of rabbit antibody against rat kidney choline kinase (1984), J. Biol. Chem., 259, 14706-14710.
[Fukuyama 1976] Fukuyama, H.; Yamashita, S. Activation of rat liver choline kinase by polyamines (1976), FEBS Lett., 71, 33-36.
[Porter 1990] Porter, T.J.; Kent, C. Purification and characterization of choline/ethanolamine kinase from rat liver (1990), J. Biol. Chem., 265, 414-422.
[Porter 1992] Porter, T.J.; Kent, C. Choline/ethanolamine kinase from rat liver (1992), Methods Enzymol., 209, 134-146.
[Uchida 1992b] Uchida, T.; Yamashita, S. Choline/ethanolamine kinase from rat brain (1992), Methods Enzymol., 209, 147-153.
[Ishidate 1992] Ishidate, K.; Nakazawa, Y. Choline/ethanolamine kinase from rat kidney (1992), Methods Enzymol., 209, 121-134.
[Hernandez-Alcoceba 1999] Hernandez-Alcoceba, R.; Fernandez, F.; Lacal, J.C. In vivo antitumor activity of choline kinase inhibitors: a novel target for anticancer drug discovery (1999), Cancer Res., 59, 3112-3118.
[Ishidate 1997] Ishidate, K. Choline/ethanolamine kinase from mammalian tissues (1997), Biochim. Biophys. Acta, 1348, 70-78.
[Liu 1998] Liu, Y.; Ekambaram, M.C.; Blum, P.S.; Stimbert, C.D.; Jernigan, H.M., Jr. Galactosemic cataractogenesis disrupts intracellular interactions and changes the substrate specificity of choline/ethanolamine kinase (1998), Exp. Eye Res., 67, 193-202.
[Cao 1995] Cao, Z.M.; Kanfer, J.N. Partial purification of two forms of choline kinase and separation of choline kinase from sphingosine kinase of rat brain (1995), Neurochem. Res., 20, 643-649.
[Rodriguez-Gonzalez 2003] Rodriguez-Gonzalez, A.; Ramirez de Molina, A.; Benitez-Rajal, J.; Lacal, J.C. Phospholipase D and choline kinase: their role in cancer development and their potential as drug targets (2003), Prog. Cell Cycle Res., 5, 191-201.
[Aoyama 2004] Aoyama, C.; Liao, H.; Ishidate, K. Structure and function of choline kinase isoforms in mammalian cells (2004), Prog. Lipid Res., 43, 266-281.
[Al-Saeedi 2007] Al-Saeedi, F.; Smith, T.; Welch, A. [Methyl-3H]-choline incorporation into MCF-7 cells: correlation with proliferation, choline kinase and phospholipase D assay (2007), Anticancer Res., 27, 901-906.
[Glunde 2005] Glunde, K.; Raman, V.; Mori, N.; Bhujwalla, Z.M. RNA interference-mediated choline kinase suppression in breast cancer cells induces differentiation and reduces proliferation (2005), Cancer Res., 65, 11034-11043.
[Milanese 2006] Milanese, L.; Espinosa, A.; Campos, J.M.; Gallo, M.A.; Entrena, A. Insight into the inhibition of human choline kinase: homology modeling and molecular dynamics simulations (2006), ChemMedChem, 1, 1216-1228.
[Janardhan 2006] Janardhan, S.; Srivani, P.; Sastry, G.N. Choline kinase: an important target for cancer (2006), Curr. Med. Chem., 13, 1169-1186.
[Campos 2006] Campos, J.M.; Sanchez-Martin, R.M.; Conejo-Garcia, A.; Entrena, A.; Gallo, M.A.; Espinosa, A. (Q)SAR studies to design new human choline kinase inhibitors as antiproliferative drugs (2006), Curr. Med. Chem., 13, 1231-1248.
[Conejo-Garcia 2005] Conejo-Garcia, A.; Entrena, A.; Campos, J.M.; Sanchez-Martin, R.M.; Gallo, M.A.; Espinosa, A. Towards a model for the inhibition of choline kinase by a new type of inhibitor (2005), Eur. J. Med. Chem., 40, 315-319.
[Rodriguez-Gonzalez 2005] Rodriguez-Gonzalez, A.; Ramirez de Molina, A.; Banez-Coronel, M.; Megias, D.; Lacal, J.C. Inhibition of choline kinase renders a highly selective cytotoxic effect in tumour cells through a mitochondrial independent mechanism (2005), Int. J. Oncol., 26, 999-1008.
[Malito 2006] Malito, E.; Sekulic, N.; Too, W.C.; Konrad, M.; Lavie, A. Elucidation of human choline kinase crystal structures in complex with the products ADP or phosphocholine (2006), J. Mol. Biol., 364, 136-151.
[Mori 2007] Mori, N.; Glunde, K.; Takagi, T.; Raman, V.; Bhujwalla, Z.M. Choline kinase down-regulation increases the effect of 5-fluorouracil in breast cancer cells (2007), Cancer Res., 67, 11284-11290.
[Glunde 2008] Glunde, K.; Shah, T.; Winnard, P.T.; Raman, V.; Takagi, T.; Vesuna, F.; Artemov, D.; Bhujwalla, Z.M. Hypoxia regulates choline kinase expression through hypoxia-inducible factor-1 alpha signaling in a human prostate cancer model (2008), Cancer Res., 68, 172-180.
[Ramirez de Molina 2008] Ramirez de Molina, A.; Gallego-Ortega, D.; Sarmentero-Estrada, J.; Lagares, D.; Gomez Del Pulgar, T.; Bandres, E.; Garcia-Foncillas, J.; Lacal, J.C. Choline kinase as a link connecting phospholipid metabolism and cell cycle regulation: implications in cancer therapy (2008), Int. J. Biochem. Cell Biol., 40, 1753-1763.
[Ramirez de Molina 2007] Ramirez de Molina, A.; Sarmentero-Estrada, J.; Belda-Iniesta, C.; Taron, M.; Ramirez de Molina, V.; Cejas, P.; Skrzypski, M.; Gallego-Ortega, D.; de Castro, J.; Casado, E.; Garcia-Cabezas, M.A.; Sanchez, J.J.; Nistal, M.; Rosell, R.; Gonzalez-Baron, M.; Lacal, J.C. Expression of choline kinase alpha to predict outcome in patients with early-stage non-small-cell lung cancer: a retrospective study (2007), Lancet Oncol., 8, 889-897.
[Srivani 2009] Srivani, P.; Sastry, G.N. Potential choline kinase inhibitors: a molecular modeling study of bis-quinolinium compounds (2009), J. Mol. Graph. Model., 27, 676-688.
[Ross 2008] Ross, J.; Najjar, A.M.; Sankaranarayanapillai, M.; Tong, W.P.; Kaluarachchi, K.; Ronen, S.M. Fatty acid synthase inhibition results in a magnetic resonance-detectable drop in phosphocholine (2008), Mol. Cancer Ther., 7, 2556-2565.
[Chua 2009] Chua, B.T.; Gallego-Ortega, D.; Ramirez de Molina, A.; Ullrich, A.; Lacal, J.C.; Downward, J. Regulation of Akt(ser473)phosphorylation by Choline kinase in breast carcinoma cells (2009), Mol. Cancer, 8, 131.
[Nimmagadda 2009] Nimmagadda, S.; Glunde, K.; Pomper, M.G.; Bhujwalla, Z.M. Pharmacodynamic markers for choline kinase down-regulation in breast cancer cells (2009), Neoplasia, 11, 477-484.
[Yalcin 2009] Yalcin, A.; Clem, B.; Makoni, S.; Clem, A.; Nelson, K.; Thornburg, J.; Siow, D.; Lane, A.N.; Brock, S.E.; Goswami, U.; Eaton, J.W.; Telang, S.; Chesney, J. Selective inhibition of choline kinase simultaneously attenuates MAPK and PI3K/AKT signaling (2009), Oncogene, 29, 139-149.
[Gallego-Ortega 2009] Gallego-Ortega, D.; Ramirez de Molina, A.; Ramos, M.A.; Valdes-Mora, F.; Barderas, M.G.; Sarmentero-Estrada, J.; Lacal, J.C. Differential role of human choline kinase alpha and beta enzymes in lipid metabolism: implications in cancer onset and treatment (2009), PLoS ONE, 4, e7819.
[Hudson 2013] Hudson, C.S.; Knegtel, R.M.; Brown, K.; Charlton, P.A.; Pollard, J.R. Kinetic and mechanistic characterisation of choline kinase-alpha (2013), Biochim. Biophys. Acta, 1834, 1107-1116.
[Rubio-Ruiz 2012] Rubio-Ruiz, B.; Conejo-Garcia, A.; Rios-Marco, P.; Carrasco-Jimenez, M.P.; Segovia, J.; Marco, C.; Gallo, M.A.; Espinosa, A.; Entrena, A. Design, synthesis, theoretical calculations and biological evaluation of new non-symmetrical choline kinase inhibitors (2012), Eur. J. Med. Chem., 50, 154-162.
[Gruber 2012] Gruber, J.; See Too, W.C.; Wong, M.T.; Lavie, A.; McSorley, T.; Konrad, M. Balance of human choline kinase isoforms is critical for cell cycle regulation: implications for the development of choline kinase-targeted cancer therapy (2012), FEBS J., 279, 1915-1928.
[Hong 2010] Hong, B.S.; Allali-Hassani, A.; Tempel, W.; Finerty, P.J.; Mackenzie, F.; Dimov, S.; Vedadi, M.; Park, H.W. Crystal structures of human choline kinase isoforms in complex with hemicholinium-3: single amino acid near the active site influences inhibitor sensitivity (2010), J. Biol. Chem., 285, 16330-16340.
[Bansal 2012] Bansal, A.; Harris, R.A.; DeGrado, T.R. Choline phosphorylation and regulation of transcription of choline kinase alpha in hypoxia (2012), J. Lipid Res., 53, 149-157.
[Miyake 2012] Miyake, T.; Parsons, S.J. Functional interactions between choline kinase alpha, epidermal growth factor receptor and c-Src in breast cancer cell proliferation (2012), Oncogene, 31, 1431-1441.
[Li 2014] Li, Z.; Wu, G.; van der Veen, J.N.; Hermansson, M.; Vance, D.E. Phosphatidylcholine metabolism and choline kinase in human osteoblasts (2014), Biochim. Biophys. Acta, 1841, 859-867.
[Schiaffino-Ortega 2013] Schiaffino-Ortega, S.; Lopez-Cara, L.C.; Rios-Marco, P.; Carrasco-Jimenez, M.P.; Gallo, M.A.; Espinosa, A.; Marco, C.; Entrena, A. New non-symmetrical choline kinase inhibitors (2013), Bioorg. Med. Chem., 21, 7146-7154.
[Rubio-Ruiz 2014] Rubio-Ruiz, B.; Figuerola-Conchas, A.; Ramos-Torrecillas, J.; Capitan-Canadas, F.; Rios-Marco, P.; Carrasco, M.P.; Gallo, M.A.; Espinosa, A.; Marco, C.; Ruiz, C.; Entrena, A.; Hurtado-Guerrero, R.; Conejo-Garcia, A. Discovery of a new binding site on human choline kinase alpha1: design, synthesis, crystallographic studies, and biological evaluation of asymmetrical bispyridinium derivatives (2014), J. Med. Chem., 57, 507-515.
[Zech 2016a] Zech, S.G.; Kohlmann, A.; Zhou, T.; Li, F.; Squillace, R.M.; Parillon, L.E.; Greenfield, M.T.; Miller, D.P.; Qi, J.; Thomas, R.M.; Wang, Y.; Xu, Y.; Miret, J.J.; Shakespeare, W.C.; Zhu, X.; Dalgarno, D.C. Novel small molecule inhibitors of choline kinase identified by fragment-based drug discovery (2016), J. Med. Chem., 59, 671-686.
[Trousil 2013] Trousil, S.; Carroll, L.; Kalusa, A.; Aberg, O.; Kaliszczak, M.; Aboagye, E.O. Design of symmetrical and nonsymmetrical N,N-dimethylaminopyridine derivatives as highly potent choline kinase alpha inhibitors (2013), MedChemComm, 2013, 693-696.
[Mori 2013] Mori, N.; Gadiya, M.; Wildes, F.; Krishnamachary, B.; Glunde, K.; Bhujwalla, Z.M. Characterization of choline kinase in human endothelial cells (2013), NMR Biomed., 26, 1501-1507.
[Chang 2016] Chang, C.C.; Few, L.L.; Konrad, M.; See Too, W.C. Phosphorylation of human choline kinase beta by protein kinase A: its impact on activity and inhibition (2016), PLoS ONE, 11, e0154702.
[Schiaffino-Ortega 2016] Schiaffino-Ortega, S.; Baglioni, E.; Mariotto, E.; Bortolozzi, R.; Serran-Aguilera, L.; Rios-Marco, P.; Carrasco-Jimenez, M.P.; Gallo, M.A.; Hurtado-Guerrero, R.; Marco, C.; Basso, G.; Viola, G.; Entrena, A.; Lopez-Cara, L.C. Design, synthesis, crystallization and biological evaluation of new symmetrical biscationic compounds as selective inhibitors of human choline kinase alpha1 (ChoKalpha1) (2016), Sci. Rep., 6, 23793.
[Kall 2018] Kall, S.L.; Delikatny, E.J.; Lavie, A. Identification of a unique inhibitor-binding site on choline kinase alpha (2018), Biochemistry, 57, 1316-1325 .
[Zech 2016b] Zech, S.; Kohlmann, A.; Zhou, T.; Li, F.; Squillace, R.; Parillon, L.; Greenfield, M.; Miller, D.; Qi, J.; Thomas, R.; Wang, Y.; Xu, Y.; Miret, J.; Shakespeare, W.; Zhu, X.; Dalgarno, D. Novel small molecule inhibitors of choline kinase identified by fragment-based drug discovery (2016), J. Med. Chem., 59, 671-686 .
[Rubio-Ruiz 2017] Rubio-Ruiz, B.; Rixados-Marco, P.; Carrasco-Jimenez, M.; Espinosa, A.; Hurtado-Guerrero, R.; Marco, C.; Conejo-Garcixada, A.; Entrena, A. Choline kinase inhibition and docking studies of a series of 6-(benzylthio)-9H-purin-9-yl-pyridinium derivatives (2017), Med. Chem. Res., 26, 2809-2815 .
[Kall 2019] Kall, S.L.; Whitlatch, K.; Smithgall, T.E.; Lavie, A. Molecular basis for the interaction between human choline kinase alpha and the SH3 domain of the c-Src tyrosine kinase (2019), Sci. Rep., 9, 17121 .